Curated chemical-gene interactions, Comparative Toxicogenomics Database
Organism: Rattus

Interactions in context:
- ABCB11 protein affects the transport of the compound (PMID 15297262)
- SLC10A1 protein affects the transport of the compound (PMID 15297262)

Compound: Glycocholic Acid (MeSH D006000)
